A KEGG ortholog group

Reactions catalysed
  Poly(ethylene terephthalate)(n) + H2O <=> Poly(ethylene terephthalate)(n-1) + 4-(2-Hydroxyethoxycarbonyl)benzoate (R11540)

Pathways
  Polycyclic aromatic hydrocarbon degradation (map00624)
  Metabolic pathways (map01100)
  Microbial metabolism in diverse environments (map01120)

Functional classification
  Enzymes > 3. Hydrolases > 3.1  Acting on ester bonds > 3.1.1  Carboxylic-ester hydrolases > 3.1.1.101  this ortholog

Name of this ortholog: poly(ethylene terephthalate) hydrolase
KEGG ortholog K21104
EC: 3.1.1.101

References
  Yoshida S et al. A bacterium that degrades and assimilates poly(ethylene terephthalate). Science 351:1196-9 (2016) PMID:26965627
